Pathway figure: An epigenetic model depicting the influence of breast cancer-associated fibroblasts on the non-cancerous breast epithelial cells (MCF10A)
Paper: Seed in soil, with an epigenetic view. Huey-Jen L. Lin, et al. Biochim Biophys Acta. ;1790(9):920-924. PMC2845923, F1
Candidate Homo sapiens genes, from OCR of the figure and alias matching: AKT1, CST6, AKT3, AKT2

Caption: An epigenetic model depicting the influence of breast cancer-associated fibroblasts on the non-cancerous breast epithelial cells (MCF10A). (A) After cocultured with cancer-associated fibroblasts (CAF), CST-6 (and perhaps other breast cancer-associated genes) became hypermethylated and silenced (marked in red). Epigenetic perturbation was mediated by an activation of AKT1 signaling pathway. (B) In contrast, exposure to normal fibroblasts (NF) confers negligible levels of epigenetic perturbations and AKT1 kinase activation in the same MCF10A cells (marked in light blue).
